Organism: Pseudomonas aeruginosa PAO1
Source: PAMDB

Proteins
probable purine/pyrimidine phosphoribosyl transferase (PA4645)

Metabolites
H2O; guanosine; diphosphate; GMP; guanine; 5-phospho-alpha-D-ribose+1-diphosphate

Pathway: guanine and guanosine salvage II (PWY-6599)